# mmu-miR-1962

Organism: Mus musculus
Source: miRTarBase
Content: experimentally tested microRNA to target interactions; genes are those of the organism named

Weak evidence from HITS-CLIP, PMID 21258322 (2):
Cd93 Pigm

Weak evidence from HITS-CLIP, PMID 23142080 (2):
Pax2, Gns

Weak evidence from HITS-CLIP, PMID 25083871 (1):
Foxk2
